chloramphenicol O-acetyltransferase (EC 2.3.1.28): catalytic mechanism

Chloramphenicol acetyltransferase (CAT) [PMID:1867721] catalyses the acetyl-CoA dependent acetylation of chloramphenicol (Cm), an antibiotic which inhibits prokaryotic peptidyltransferase activity. Acetylation of Cm by CAT inactivates the antibiotic. A histidine residue, located in the C-terminal section of the enzyme, plays a central role in its catalytic mechanism. CAT enzymes are divided into three classes: CATI, CATII, and CATIII, with the enzymes of all three classes catalysing acetyl transfer to CAM to yield 3-O-acetyl-CAM. This entry represents the type III protein, although the mechanism is likely to be similar between the three classes.
Reference protein: Chloramphenicol acetyltransferase 3, cat3 (P00484) of Escherichia coli
Reaction: acetyl-CoA(4-) (CHEBI:57288) + chloramphenicol (CHEBI:17698) => chloramphenicol 3-acetate (CHEBI:16730) + coenzyme A(4-) (CHEBI:57287)

Mechanism proposal 1 (rating 3 of 3): His195 abstracts the proton from the substrate hydroxyl group, which initiates a nucleophilic attack on the carbonyl carbon of the acyl CoA molecule. The oxyanion formed is stabilises by a hydrogen bonding network with a conserved water molecule and Thr174. The intermediate then collapses, forming the final products.
Step 1. 
References: Structure of the hexapeptide xenobiotic acetyltransferase from Pseudomonas aeruginosa. (PMID:9578552); Refined crystal structure of type III chloramphenicol acetyltransferase at 1·75 Å resolution (PMID:2187098); Replacement of catalytic histidine-195 of chloramphenicol acetyltransferase: Evidence for a general base role for glutamate (PMID:7906544); Transition state stabilization by chloramphenicol acetyltransferase. Role of a water molecule bound to threonine 174. (PMID:8407936)

Catalytic residues:
- His189 (His195 in PDB 3cla chain A, CATH 3.30.559.10): proton shuttle (general acid/base)
- Arg13 (Arg18 in PDB 3cla chain A, CATH 3.30.559.10): electrostatic stabiliser
- Asp193 (Asp199 in PDB 3cla chain A, CATH 3.30.559.10): electrostatic stabiliser, modifies pKa
- Thr168 (Thr174 in PDB 3cla chain A, CATH 3.30.559.10): activator, transition state stabiliser
